Organism: Ralstonia
Source: RegPrecise 3
Regulator type: Transcription factor
Regulation mode: repressor (activator)
Genomes: Cupriavidus taiwanensis (25 genes); Ralstonia eutropha JMP134 (17 genes); Ralstonia metallidurans CH34 (37 genes); Ralstonia solanacearum GMI1000 (27 genes); Ralstonia eutropha H16 (35 genes); Ralstonia pickettii 12J (18 genes)
Most common sites: AATAAGAATCATTATCGTT, AATGATAACAATTCTCATT, AATGGGAATTGTTATCATT, AATGAAAACGATTTTCATT, TATGAGAATGATTGTTATT, AATGCGAATTATTCGCATT

Regulated gene orthologs, most conserved first:
- exbB1 (Component of outer membrane metal uptake system, ExbB family): 3 of 6 genomes (RALTA_A2037, RSc1964, H16_A2533)
- exbD1 (Component of outer membrane metal uptake system, ExbD family): 3 of 6 genomes (RALTA_A2038, RSc1965, H16_A2534)
- bfd (Bacterioferritin-associated ferredoxin): 3 of 6 genomes (RALTA_A0266, RSc0349, H16_A0327)
- feoB (Ferrous iron transport protein B): 3 of 6 genomes (RALTA_B0076, Rmet_5890, RSp0251)
- tonB (Component of outer membrane metal uptake system, TonB family): 2 of 6 genomes (RALTA_A2036, RSc1963)
- feoA (Ferrous iron transport protein A): 2 of 6 genomes (RALTA_B0077, Rmet_5891)
- hemP (putative hemin uptake protein): 2 of 6 genomes (RSc1966, H16_A2535)
- fhuA2 (TonB-dependent siderophore transporter, hydroxamate-type): 1 of 6 genomes (RALTA_B1229)
- fhuA1 (TonB-dependent siderophore transporter, hydroxomate-type): 1 of 6 genomes (RALTA_B0923)
- fhuA3 (TonB-dependent siderophore transporter, hydroxamate-type): 1 of 6 genomes (RALTA_B1494)
- aleB (putative iron-regulated TonB-dependent siderophore transporter): 1 of 6 genomes (RALTA_B0897)
- bfr1 (Bacterioferritin): 1 of 6 genomes (RALTA_A0267)
- pbrT (iron permease FTR1): 1 of 6 genomes (pMOL30_093)
- hmuS (hemin transport protein HmuS; putative Hemin-degrading): 1 of 6 genomes (Rmet_5375)
- hmuT (hemin-binding periplasmic protein HmuT): 1 of 6 genomes (Rmet_5376)
- hmuU (hemin ABC-transport system permease): 1 of 6 genomes (Rmet_5377)
- hmuV (hemin importer ATP-binding subunit): 1 of 6 genomes (Rmet_5378)
- fecA1 (TonB-dependent outer membrane transporter for Fe(III)-dicitrate): 1 of 6 genomes (Rmet_5806)
- fecA2 (TonB-dependent outer membrane transporter for Fe(III)-dicitrate): 1 of 6 genomes (Rmet_5807)
- RSp0100 (putative iron-regulated TonB-dependent transporter): 1 of 6 genomes (RS03023)
- RSc2918 (Putative extracytoplasmic function sigma factor (iron-regulated) transcription regulator protein): 1 of 6 genomes (RS00176)
- RSc2919 (Putative iron transport-sensory transduction transmembrane protein): 1 of 6 genomes (RS00175)
- RSc2920 (Probable iron-regulated ABC transporter, composite ATP-binding transmembrane protein, hydroxamate-type): 1 of 6 genomes (RS00173)
- RSc3067 (Uncharacterized iron-regulated membrane protein, DUF337 family): 1 of 6 genomes (RS00511)
- RSp0244 (TonB-dependent outer-membrane hemin transporter): 1 of 6 genomes (RS03722)
- RSp0243 (hemin transport protein HmuS; putative Hemin-degrading): 1 of 6 genomes (RS03723)
- RSc1811 (Putative siderophore synthetase protein): 1 of 6 genomes (RS04237)
- RSc1807 (Probable iron-regulated TonB-dependent transporter): 1 of 6 genomes (RS04230)
- RSc1808 (Probable iron-regulated ABC transporter, composite ATP-binding transmembrane protein): 1 of 6 genomes (RS04232)
- RSc1809 (Probable iron-regulated ABC transporter, composite ATP-binding transmembrane protein): 1 of 6 genomes (RS04233)
- bfr (Bacterioferritin): 1 of 6 genomes (RSc0350)
- RSp0414 (putative iron-regulated TonB-dependent siderophore transporter): 1 of 6 genomes (RS00871)
- RSp1062 (putative iron-regulated TonB-dependent transporter): 1 of 6 genomes (RS02469)
- RSp0415 (Probable RNA polymerase sigma factor FecI): 1 of 6 genomes (RS00872)
- RSp0416 (putative iron-regulated TonB-dependent siderophore transporter): 1 of 6 genomes (RS00873)
- RSp1640 (putative transmembrane lipoprotein): 1 of 6 genomes (RS02198)
- RSp1641 (hypothetical protein): 1 of 6 genomes (RS02199)
- RSp1642 (Uncharacterized iron-regulated membrane protein, DUF337 family): 1 of 6 genomes (RS02200)
- RSp0252 (Ferrous iron transport protein A): 1 of 6 genomes (RS03714)
- RSp0250 (putative transmembrane protein involved in ferrous iron transport): 1 of 6 genomes (RS03716)
- mbtH (Siderophore biosynthesis protein): 1 of 6 genomes (H16_B1689)
- fhuF (putative iron transport-related membrane protein): 1 of 6 genomes (H16_B1684)
- h16_B1683 (Non-ribosomal peptide synthetase modules and related proteins): 1 of 6 genomes (H16_B1683)
- h16_B1682 (ABC-type transporter, ATPase and permease components: Pep3E family): 1 of 6 genomes (H16_B1682)
- h16_B1681 (siderophore biosynthesis related protein/Acetyltransferase or N-acetylase of ribosomal proteins (CO): 1 of 6 genomes (H16_B1681)
- pvdA (Lysine/ornithine N-monooxygenase): 1 of 6 genomes (H16_B1680)
- fhuE (outer membrane receptor, TonB dependent): 1 of 6 genomes (H16_B1679)
- h16_B1678 (hypothetical protein): 1 of 6 genomes (H16_B1678)
- h16_B1677 (iron regulated protein): 1 of 6 genomes (H16_B1677)
- h16_B1676 (hypothetical membrane spanning protein): 1 of 6 genomes (H16_B1676)
- h16_B0785 (Putative ferrichrome-iron TonB-dependent transporter): 1 of 6 genomes (H16_B0785)
- h16_B0786 (hypothetical protein): 1 of 6 genomes (H16_B0786)
- h16_B0117 (putative component of iron permease): 1 of 6 genomes (H16_B0117)
- h16_B0118 (Uncharacterized iron-regulated membrane protein, DUF337 family): 1 of 6 genomes (H16_B0118)
- h16_B0119 (putative iron uptake protein): 1 of 6 genomes (H16_B0119)
- h16_B1976 (TonB-dependent siderophore transporter, hydroxamate-type): 1 of 6 genomes (H16_B1976)
- h16_B2476 (Putative TonB-dependent siderophore transporter): 1 of 6 genomes (H16_B2476)
- h16_A1451 (putative transmembrane lipoprotein): 1 of 6 genomes (H16_A1451)
- h16_B1688 (pyoverdine biosynthesis regulatory gene): 1 of 6 genomes (H16_B1688)
- fepA (TonB-dependent outer membrane iron transport protein): 1 of 6 genomes (H16_B2095)
- bfr2 (Bacterioferritin): 1 of 6 genomes (H16_A0328)
- h16_A3182 (putative iron-regulated TonB-dependent transporter): 1 of 6 genomes (H16_A3182)
- h16_B1489 (putative iron-regulated TonB-dependent siderophore transporter): 1 of 6 genomes (H16_B1489)
- h16_A1450 (putative transmembrane lipoprotein): 1 of 6 genomes (H16_A1450)
- h16_A1449 (Uncharacterized iron-regulated membrane protein, DUF337 family): 1 of 6 genomes (H16_A1449)
- h16_A0796 (putative exported protein): 1 of 6 genomes (H16_A0796)
- h16_B1100 (TonB-dependent siderophore transporter, hydroxomate-type): 1 of 6 genomes (H16_B1100)
- h16_A2532 (Component of outer membrane metal uptake system, TonB family): 1 of 6 genomes (H16_A2532)
- h16_B0085 (Ferrous iron transport protein A): 1 of 6 genomes (H16_B0085)
- h16_B0084 (Ferrous iron transport protein B): 1 of 6 genomes (H16_B0084)
- h16_B0083 (putative transmembrane protein involved in ferrous iron transport): 1 of 6 genomes (H16_B0083)

Regulog: Fur - Ralstonia
Biological process: Iron homeostasis
Effector: Iron ion, (Fe2+)
Regulator family: FUR
